Fetal brain
Organism: Homo sapiens
Source: UniProt tissue, tissue

Members (272):
1. ABCA12, ACAD10, ACP4, ACTR3B, ADAM17, ADAMTS8, ADAMTSL4, AKIP1, ALDH7A1, ANK2, ANKFY1, ANKS1B, ANO10, ANO8, APAF1, APEX2, APOL2, APOL6, ATP5F1A, B3GNT8, B4GALT2, B4GALT3, BCL9L, BEST4, BMAL2, BTBD8, C12orf57, CACNA1G, CAMK2B, CARD14, CASK, CBLB, CC2D2A, CCER2, CCNI, CDH20, CDK13, CEACAM19, CERKL, CGNL1, CHD5, CHRDL1, CIC, CKLF, COL4A3, CRB1, CRELD1, CRNN, CRY2, CSMD1
2. CSMD2, CSMD3, CTNND2, CUL7, CYLD, DDHD1, DHFR, DIO2, DIP2B, DPYSL3, DRAP1, DRP2, DYM, DZIP1, EGLN1, EIF4G2, EMILIN2, EPHB2, FAM3A, FAM50A, FARP1, FAT3, FAT4, FGF19, FILIP1, FLNC, FRG1, FTSJ1, FZD4, GALNT12, GALNT13, GALNT14, GALNT15, GLYATL2, GPC5, GPR156, GREM1, GRM2, GTF2I, GUCY1A2, GZF1, HLX, HMGCR, HS3ST5, HS6ST1, IFT74, IL17RD, IL18RAP, IL36A, IPO13
3. IQSEC3, ITGA11, KCNQ2, KIF1B, KLF6, KLK8, LHX5, LINC00158, LMX1A, LRRC3, LRRC8A, LYN, MAMLD1, MAP3K15, MAPK8IP2, MARK1, MAST1, MCCD1, MCPH1, MED13L, MEX3A, MEX3B, MEX3C, MGAT4C, MMP21, MN1, MOB1A, MOB1B, MPPED2, MSRB2, MTUS1, MYCNOS, MYO6, NCDN, NDFIP1, NDN, NELFA, NF2, NIPAL4, NIT2, NKAIN2, NOL4, NPB, NPBWR1, NR4A3, NTRK3, P2RY12, P2RY13, PABPC5, PAPPA2
4. PCDH11X, PCDH11Y, PHF21A, PIANP, PKHD1, PLAAT2, PLXNA1, PLXNA2, PLXNB1, POFUT2, PORCN, PPEF1, PRELID1, PRICKLE2, PRPF40B, PRSS33, PSIP1, PSMA5, PTPN13, PYCR2, RAB40AL, RAPGEF1, RBM11, RBMS3, RHOV, RIPPLY3, RNASET2, ROGDI, RPS24, RSPH14, RTP3, RTRAF, SATB2, SCAF1, SCD5, SCRG1, SEMA3F, SERINC5, SFRP1, SGCB, SIGLEC12, SIGLEC16, SIGLEC9, SLA, SLAIN2, SLC17A2, SLC26A4, SLC30A10, SLC37A1, SLC45A1
5. SLC52A2, SLC67A1-AS, SLCO1A2, SLCO2B1, SLCO6A1, SLIT1, SMAD9, SOCS7, SOX10, SPAG7, SRPK3, SSX2IP, ST6GAL2, ST8SIA2, ST8SIA4, STH, STK33, SUFU, SUGP2, SULT4A1, SYBU, SYMPK, SYT17, TAF11L10, TAF11L11, TAF11L12, TAF11L13, TAF11L14, TAF11L2, TAF11L3, TAF11L4, TAF11L5, TAF11L6, TAF11L7, TAF11L8, TAF11L9, TBC1D21, TBL1Y, TEKT2, TENM1, TENM2, TMEM121B, TMEM126A, TMEM47, TNIP3, TP53, TRAPPC6B, TRMT10A, TRPC5, TRPM5
6. TRPS1, TSC22D3, TSSC4, TUBA1A, ULK3, UNC80, UPF3A, USP16, VAV3, VPS13B, WDR62, WNK3, WNT2B, WNT7B, WWP1, YPEL4, ZACN, ZFYVE26, ZMAT3, ZNF423, ZNF436, ZNF74